Somatic sex determination
Homo sapiens pathway, WikiPathways WP4814
Classified as: Leydig cell; disorder of sexual development; signaling pathway

This pathway describes the sex determination in a fetus. 
For the male development the SRY gene plays an important role, leading to the SOX9 expression which will then stimulate AMH expression and testis development.
In adults DMRT1 and SOX9 inhibit the FOXL2 gene, maintaining the male sex determination. 
For the female development the WNT4 and RSPO1 signaling pathways lead to beta-catenin accumulation which inhibits SOX9 and the development of ovaries.
In adults, Foxl2 repress Sox9 expression to maintain ovarian identity.

How the pathway is wired:
- Genital ridge leads to Ovary
- Genital ridge leads to Testis
- (ZFPM2, WT1, GATA4) stimulates SRY
- SRY stimulates DHH
- SRY stimulates SOX8 (stimulated by NR5A1)
- DHH stimulates Leydig cell
- Leydig cell stimulates NR5A1
- NR5A1 stimulates [Steroidigenesis]
- (WNT4, RSPO1) stimulates CTNNB1
- CTNNB1 inhibits SOX9 (stimulated by NR5A1; PMID 27378692)
- (FGF9, PTGDS) stimulates (SOX9, SOX8)
- SOX9 stimulates AMH (stimulated by SOX8, WT1, GATA4, NR5A1)
- DMRT1 inhibits FOXL2
- FOXL2 inhibits SOX9
- SOX9 inhibits FOXL2

Members (16): ZFPM2, DHH, CTNNB1, FOXL2, SOX9, AMH, WNT4, GATA4, SRY, NR5A1, RSPO1, WT1, SOX8, FGF9, DMRT1, PTGDS

Linked pathways: Steroidigenesis
Diagram labels: XX gonad; XY gonad
References:
- Bashamboo A et al. (2016) Mechanism of Sex Determination in Humans: Insights from Disorders of Sex Development. Sex Dev. PMID 27915330
- Bashamboo A et al. (2016) A recurrent p.Arg92Trp variant in steroidogenic factor-1 (NR5A1) can act as a molecular switch in human sex development. Hum Mol Genet. PMID 27378692